Transcription factors/ other (part 1 of 2)

Organism: Bacillus subtilis 168
Source: SubtiWiki functional category

Parent categories: Information processing > Regulation of gene expression > Transcription factors and their control

Genes and their functions (part 1 of 2):
- acoR (BSU_08100): regulation of acetoin utilization
   product: transcriptional activator (for sigL-dependent promoter)
- adaA (BSU_01810): adaptive response to alkylative DNA damage
   product: trigger enzyme
   reaction: methylphosphotriester deoxyribonucleoside in DNA + L-cysteinyl-[protein] => deoxyribonucleotide in DNA + H+ + S-methyl-L-cysteinyl-[protein] (according to UniProt)
- adeR (BSU_31920): control of ald expression
   product: transcription activator (PucR family)
   reaction: transcription activation of ald gene expression in the presence of alanine [PMID 22797752]
   effectors: L-alanine [PMID 22797752]
   modification: phosphorylated on Ser-395 [PMID 20509597]
- adhR (BSU_27000): regulation of the protective response to formaldehyde and methylglyoxal
   product: transcriptional activator (MerR family)
   modification: activity probably redox-controlled via thiol-(S)-alkylation at Cys-52 by aldehydes [PMID 19170879]
   localization: cytoplasmic
- aerA (BSU_05150): control of amino acid export
   product: amino acid export regulator A
   reaction: the protein is inactive under most conditions, if activated (either by mutations or by 2,3-diaminopropionic acid) activation of aexA expression [PMID 38470260]
- ahrC (BSU_24250): transcriptional regulator of arginine metabolic genes
   product: transcriptional regulator (ArgR family)
   reaction: transcriptional activator/ repressor of genes involved in arginine metabolism
   cofactors: L-arginine is the co-factor required for transcription repression/ activation [PMID 18007040]
   effectors: L-arginine is the co-factor required for transcription repression/ activation [PMID 18007040]
   localization: Cytoplasm
- aimR (BSU_20860): control of phage SP beta lysogeny
   product: SP beta arbitrium transcription factor
   reaction: activates aimX expression in the apo form (in the absence of aimP) [PMID 34562384]; binds to the aimX mRNA upstream region to act as antiterminator [PMID 38177302]
- alaR (BSU_31410): unknown
   product: transcription regulator (Lrp family)
   modification: phosphorylated on Arg-79 [PMID 22517742]
- alsR (BSU_36020): regulation of acetoin synthesis (alsS-alsD)
   product: transcriptional activator (LysR family)
   reaction: binds the promoter region of the alsS-alsD operon in the presence of acetate, activates transcription [PMID 30039521]
   effectors: acetate (2 molecules per molecule of AlsR) acts as co-factor that triggers activity [PMID 30039521]
- ansR (BSU_23590): negative regulation of the ansA-ansB operon
   product: transcriptional regulator (Xre family)
   localization: cytoplasm (according to Swiss-Prot)
- araR (BSU_33970): regulation of arabinose utilization
   product: transcriptional repressor (GntR family, LacI family)
   localization: cytoplasm (according to Swiss-Prot)
- arfM (BSU_37290): regulation of anaerobic genes
- arsR (BSU_25810): regulation of As (III) efflux
   product: transcription repressor (ArsR family)
- ascR (BSU_29400): regulation of sulphur metabolism
   product: alkyl-sulphur catabolism regulator, transcriptional activator (LysR family)
- aseR (BSU_05330): regulation of As (III) efflux
   product: transcriptional repressor (ArsR family)
   effectors: As(III) acts as molecular inducer [PMID 15948947]
- azlB (BSU_26720): regulation of branched-chain amino acid transport and histidine export
   product: transcriptional repressor (Lrp family)
   reaction: binds to the promoter region of the azlB-azlC-azlD-brnQ-yrdK operon to repress its expression [PMID 36377869]
   effectors: no inducer that triggers release of azlB from the promoter DNA is known [PMID 36377869]
- birA (BSU_22440): regulation of biotin synthesis, addition of biotin to proteins
   product: trigger enzyme
   EC: 6.3.4.15
   reaction: transcriptional repressor of the bioW-bioA-bioF-bioD-bioB-bioI-ytbQ operon [PMID 8763940, 8892842] '; ATP + biotin + L-lysyl-[protein] => AMP + diphosphate + H+ + N6-biotinyl-L-lysyl-[protein] (according to UniProt)
   effectors: biotinoyl-5'-AMP acts as co-repressor for DNA binding [PMID 28466579]
   localization: cytoplasm (according to Swiss-Prot)
   essential: yes
- bkdR (BSU_24100): regulation of branched-chain amino acid utilization
   product: transcriptional activator (for sigL-dependent promoter)
- bltR (BSU_26580): regulation of spermidine efflux and degradation
   product: transcriptional regulator (MerR family)
- bmrR (BSU_24020): regulation of multidrug resistance
   product: transcriptional activator (MerR family)
- bsdA (BSU_03620): regulation of resistance to salicylic acid
   product: transcriptional activator (LysR family)
   reaction: transcriptional activation of the bsdB-bsdC-bsdD operon in response to salicylic acid
- btr (BSU_01640): regulation of iron acquisition
   product: transcription activator (AraC family)
   reaction: binding of a direct repeat in the feuA promoter region and transcription activation of the feuA-feuB-feuC-ybbA operon in the presence of bacillibactin or enterobactin [PMID 17725565, 22210890]
   cofactors: enterobactin, bacillibactin (co-activators) [PMID 17725565]
   effectors: enterobactin, bacillibactin (co-activators) [PMID 17725565]
- catR (BSU_33680): resistance against oxidative and electrophile stress
   product: MarR/DUF24 family transcription repressor
   reaction: MarR/DUF24 family transcription repressor of the catD-catE operon [PMID 20639328]
   modification: in responsse to the presence of diamides or quinones, Cys-7 forms intermolecular disulfide bonds, this results in loss of DNA-bindig ability (induction of catD-catE) [PMID 20639328]
- ccpA (BSU_29740): carbon catabolite repression (CCR)
   product: transcriptional regulator (LacI family)
   reaction: transcriptional regulator of carbon catabolite repression (CCR)
   cofactors: HPr-Ser46-P, crh-Ser-46-P
   effectors: glucose-6-phosphate, fructose-1,6-bisphosphate [PMID 17376479]
- ccpB (BSU_40870): unknown
   product: transcriptional regulator (LacI family)
- ccpC (BSU_14140): regulation of tricarboxylic acid branch of the TCA cycle
   product: transcriptional repressor (LysR family)
- ccpN (BSU_25250): repressor of genes involved in gluconeogenesis (gapB, pckA) and of sr1
   product: transcriptional regulator (CcpN family)
   reaction: transcription repression of the gapB, pckA, and sr1 genes in the presence of glucose [PMID 2548995]
   effectors: yqfL (negative effector of CcpN activity) [PMID 15720552]; ATP enhances CcpN-dependent repression, ADP counteracts the repressing activity of CcpN [PMID 18511073]
- cggR (BSU_33950): transcriptional regulator
   product: central glycolytic genes regulator
   reaction: transcription repression of the glycolytic gapA operon
   effectors: fructose-1,6-bisphosphate [PMID 38842936, 29923648, 12622823] and dihydroxyacetone-P [PMID 38842936], glucose-6-P and fructose-6-P [PMID 18554327] act as inducer and result in release of cggR from the DNA
   localization: cytoplasma [PMID 20572937]
- chrS (BSU_36110): regulation of chromate export
   product: transcriptional repressor (Lrp family)
- citR (BSU_09430): regulation of the minor citrate synthase
   product: transcriptional repressor (LysR family)
   localization: cytoplasm (according to Swiss-Prot)
- codY (BSU_16170): regulation of a large regulon in response to branched-chain amino acid limitation
   product: transcriptional pleiotropic repressor
   effectors: GTP and branched chained amino acids (BCAA) increase the affinity of CodY for its DNA target sequences [PMID 11331605, 15228537, 21856856]
   modification: phosphorylation on Ser-215 [PMID 17218307]
   localization: cytoplasm (according to Swiss-Prot)
- comK (BSU_10420): regulation of genetic competence and DNA uptake
   product: competence transcription factor (CTF)
   modification: phosphorylated on Arg-65, Arg-157, Arg-161, Arg-165, Arg-186, and Arg-191 [PMID 22517742]
- csoR (BSU_33520): control of copper homeostasis
   product: transcription repressor
   effectors: Cu(I) ions cause release of CsoR from its operator sites
- ctsR (BSU_00830): regulation of protein degradation
   product: transcription repressor
   effectors: CtsR is inactivated by heat, heat sensing requires Gly-64 [PMID 20852588]; non-phosphorylated mcsB targets CtsR for degradation [PMID 20852588]; regulated proteolysis by clpP/clpC [PMID 11179229, 16163393, 17380125]
   modification: phosphorylated on Arg-55 (phosphorylation serves as tag for degradation by clpC-clpP) [PMID 27749819]; phosphorylation of a tyrosine residue by mcsB [PMID 14984053]; recently, it was reported that CtsR is phosphorylated by mcsB on Arg-62 rather than on a tyrosine residue [PMID 19498169]; in addition, Arg-15 was reported to be a phosphorylation site [PMID 22517742]
- cymR (BSU_27520): regulation of sulfur metabolism
   product: transcription repressor
   cofactors: cysK acts as corepressor [PMID 18974048]
   localization: cytoplasm (according to Swiss-Prot)
- cysL (BSU_37650): regulation of cysteine biosynthesis
   product: transcriptional regulator (LysR family)
- czrA (BSU_19120): regulation of resistance against toxic metal cations
   product: transcriptional repressor (ArsR family)
   effectors: DNA-binding activity of CzrA is inactivated by high concentrations of toxic metal ions (induction)
- deoR (BSU_39430): regulation of deoxyribonucleotide utilization
   product: transcriptional repressor
   reaction: transcription repression of the dra-nupC-pdp operon
   effectors: deoxyribose-5-P acts as the molecular inducer [PMID 24863636]
- dtrR (BSU_38450): resistance to D-Tyr
   product: transcription factor (MarR family)
   reaction: repression of the dtrR-tyrZ operon [PMID 25733610]
- exuR (BSU_12370): regulation of hexuronate utilization
   product: transcriptional repressor (LacI family)
   effectors: galacturonate acts as the molecular inducer [PMID 9882655]
- fadR (BSU_28550): regulation of fatty acid degradation
   product: transcriptional repressor
   effectors: long chain fatty acids act as inducers that release FadR from its operator sites [PMID 24356978]
- fapR (BSU_15880): regulation of fatty acid biosynthesis
   product: transcriptional repressor
   reaction: FapR regulates the expression of at least 10 genes (the fap regulon). It autoregulates its own expression. Malonyl-CoA, a precursor of fatty acid biosynthesis, binds to FapR changing its conformation to a non-DNA binding state. Hence, conditions that cause malonyl-CoA accumulation, like fatty acid biosynthesis inhibition, derepress the fap regulon.
   effectors: malonyl-CoA and malonyl-ACP]] act as the molecular inducer of the FapR regulon [PMID 20201588]
- fatR (BSU_27170): unknown
   product: transcriptional repressor of the fatR-yrhJ operon (TetR family)
   modification: phosphorylated by ptkA on Tyr-45, this results in displacement of FatR from the DNA [PMID 23939619]
- fnr (BSU_37310): regulation of anaerobiosis, fermentation and overflow metabolism
   product: transcription regulator (Crp family)
   cofactors: [4Fe-4S] cluster [PMID 29292548]
   effectors: contains an iron-sulfur cluster
   localization: cytoplasm (according to Swiss-Prot)
- frlR (BSU_32560): regulation of utilization of sugar amines
   product: transcriptional regulator (GntR family)
   effectors: fructosevaline or a derived metabolite act as molecular inducer [PMID 41165420]
- fruR (BSU_14380): regulation of fructose utilization
   product: transcription repressor
- fur (BSU_23520): regulation of iron homoeostasis
   product: transcriptional repressor Fur family
   reaction: binds promoter regions of genes and operons of the Fur regulon to repress or stimulate transcription of the target genes [PMID 39251624]
   effectors: DNA binding activity (repression) is triggered in the presence of Fe2+ [PMID 23057863]; in the absence of Fe2+, apo-fpa binds to fur and prevents its activity [PMID 39251624]
   localization: cytoplasm (according to Swiss-Prot)
- gabR (BSU_03890): regulation of gamma-amino butyric acid utilization
   product: transcription regulator
   reaction: transcription activation of the gabT-gabD operon in the presence  of GABA and PLP, transcription repression of gabR [PMID 15223311]
   cofactors: gamma-aminobutyric acid, PLP [PMID 31848410, 24127574]
   effectors: activation of gabT-gabD expression is triggered by gamma-amino butyrate and pyridoxalphosphate [PMID 15223311]; in the absence of GABA, GabR represses gabT-gabD expression, whereas binding of GABA to GabR results in a conformational change resulting in activation of transcription [PMID 32147931]
- gamR (BSU_02370): regulation of glucosamine utilization
   product: transcriptional regulator (GntR family)
   effectors: glucosamine-6-phosphate acts as molecular inducer that prevents GamR from binding to its operator sites in the promoter regions of the gamA-gamP and gamR-ybgB operons [PMID 24673833]
- ganR (BSU_34170): regulation of galactan utilization
   product: transcriptional repressor (LacI family)
   effectors: released from DNA upon binding of galactobiose [PMID 22383849, 27501980]
- gbsR (BSU_31070): regulation of osmoprotection
   product: transcription repressor
   reaction: sensing of choline and arsenocholine [PMID 29159878, 22408163]; control of the gbsA-gbsB and opuBA-opuBB-opuBC-opuBD operons [PMID 22408163]
   effectors: binds the inducer choline with an apparent K(D) of approximately 165 µM[PMID 22408163]; binds the inducer arsenocholine with an apparent K(D) of approximately 2.1 mM [PMID 29159878]
- gerE (BSU_28410): regulation of sigK-dependent gene expression
   product: transcriptional regulator (LuxR-FixJ family)
- gerR (BSU_15090): spore coat formation and resistance of spores to lysozyme
   modification: phosphorylated on Ser-180 [PMID 20509597]
- glcR (BSU_36300): unknown
   product: transcriptional repressor (DeoR family)
- glnR (BSU_17450): regulation of glutamine synthesis
   product: transcription repressor (MerR family)
   cofactors: feedback-inhibited glnA [PMID 18195355]
   effectors: activity is enhanced upon interaction of the C-terminal domain with glnA [PMID 18331450]
- glpP (BSU_09270): regulation of glycerol and glycerol-3-phosphate utilization
   product: transcriptional antiterminator
- gltC (BSU_18460): regulation of the glutamate synthase operon (gltA-gltB)
   product: transcriptional regulator (LysR family)
   reaction: transcription activation of the gltA-gltB operon [PMID 2548995]
   effectors: 2-oxoglutarate stimulates transcription activation, glutamate inhibits transcription activation [PMID 17134717]
- gltR (BSU_26670): unknown
   product: transcriptional regulator (LysR family)
- glvR (BSU_08190): regulation of maltose utilization
   product: transcriptional activator
- gmuR (BSU_05850): regulation of glucomannan utilization
   product: transcriptional repressor (GntR family)
- gntR (BSU_40050): regulation of gluconate utilization
   product: transcriptional repressor of the gluconate operon
   effectors: gluconate acts as molecular inducer
- gutR (BSU_06140): regulation of glucitol utilization
   product: transcription activator
- hprT (BSU_00680): purine salvage and interconversion, control of ftsH expression
   product: hypoxanthine phosphoribosyltransferase
   EC: 2.4.2.8
   reaction: diphosphate + IMP => 5-phospho-α-D-ribose 1-diphosphate + hypoxanthine (according to UniProt); diphosphate + GMP => 5-phospho-α-D-ribose 1-diphosphate + guanine (according to UniProt)
   effectors: inhibition of enzymatic activity by (p)ppGpp during the ´stringent response´, (p)ppGpp binds to the acive site of the enzyme and prevents the conversion of the apo-tetramer to the active dimer [PMID 31552824, 22981860]
   kinetics: KM (PRPP): 166 µM [PMID 31552824]; KI (pppGpp): 1.7 µM [PMID 31552824]
   localization: cytoplasm (according to UniProt)
- hrcA (BSU_25490): regulation of chaperone gene expression
   product: transcriptional repressor
   reaction: transcription repressor of the hrcA-grpE-dnaK-dnaJ-yqeT-yqeU-yqeV and groES-groEL operons (at low/ normal temperatures)
   cofactors: groEL acts as co-repressor
   modification: phosphorylated on arginine residues [PMID 24263382]
   localization: cytoplasm (according to Swiss-Prot)
- hxlR (BSU_03470): regulation of the ribulose monophosphate pathway
   product: MarR/DUF24 family transcription activator
   reaction: transcription activation of the ribulose monophosphate pathway for formaldehyde fixation and detoxification
   effectors: formaldehyde stimulates transcription activation by HxlR [PMID 33495458]
- hypR (BSU_40540): control of the nitroreductase gene hypO in response to disulfide stress (diamide, NaOCl)
   product: MarR/DUF24 family transcription regulator HypR
   kinetics: Cys14 redox sensing Cys, has lower pKa of 6.36 [PMID 22238377]
   modification: oxidized to Cys14-Cys49' intersubunit disulfides by disulfide stress [PMID 22238377]; Cys14 and Cys49' are about 8-9 Angstrm apart in reduced HypR-Dimer, oxidation moves the major groove recognition alpha4 helices of the HypR dimer about 4 Angstroem towards each other that leads to activation of HypR [PMID 22238377]
   localization: cytoplasmic
- immR (BSU_04820): control of transfer of the mobile genetic element ICEBs1
   product: transcriptional repressor (Xre family)
   effectors: binding of rapI to ImmR results in loss of DNA-binding activity of ImmR and subsequently in induction of ImmR-repressed genes [PMID 17511812]
- iolQ (BSU_10840): control of scyllo-inositol utilization
   product: transcription factor (LacI family)
   reaction: binds to iolX promoter region [PMID 28693424]
- iolR (BSU_39770): regulation of myo-inositol catabolism
   product: transcriptional repressor
   effectors: inducer: 2-deoxy-5-keto-D-gluconic acid-6-phosphate
- kdgR (BSU_22120): regulation of galacturonic acid utilization
   product: transcriptional repressor of the pectin utilization operon (LacI family)
- kipR (BSU_04100): regulation of sporulation initiation
   product: transcriptional regulator
- lexA (BSU_17850): regulation of DNA damage repair
   product: transcriptional repressor of the SOS regulon
   reaction: Represses uvrB, bstG, tagC, recA genes and itself by binding to the 14 bp palindromic sequence 5'-CGAACNNNNGTTCG-3'. In the presence of single-stranded DNA, recA interacts with lexA causing an autocatalytic cleavage which disrupts the DNA-binding part of lexA, leading to derepression of the SOS regulon and eventually DNA repair (according to UniProt); Hydrolysis of Ala-|-Gly bond in repressor LexA (according to UniProt)
